Drug group: mTOR inhibitor
KEGG drug group DG01597

## Class
- Antineoplastic

## Members
- D06068  Temsirolimus (JAN/USAN/INN)  <JP/US>
- D02714  Everolimus (JAN/USAN/INN)  <JP/US>
- D08900  Ridaforolimus (JAN/USAN/INN)
- D00753  Sirolimus (JAN/USAN/INN)  <JP/US>
- D06669  Zotarolimus (USAN/INN)
- D10076  Olcorolimus (USAN)
- D11663  Onatasertib (USAN)

## Comment
- ATC code: L01EG
